Pathway: GMP biosynthesis
Organism: Trichormus variabilis (strain ATCC 29413 / PCC 7937) (Anabaena variabilis)

Class: Purine metabolism

Sub-pathway: GMP from XMP (L-Gln route)
Step 1 of 1: GMP synthase [glutamine-hydrolyzing], gene guaA (Ava_1054), UniProt Q3MEA8, EC 6.3.5.2
  XMP + L-glutamine + ATP + H2O = GMP + L-glutamate + AMP + diphosphate + 2 H(+) [RHEA:11680]
  Function: Catalyzes the synthesis of GMP from XMP.
  Evidence for the pathway: by sequence model
